mmu-miR-297b-3p
Mus musculus, miRTarBase

Content: experimentally tested microRNA to target interactions; genes are those of the organism named

Repressed targets with strong evidence (1):
- Mllt3 (myeloid/lymphoid or mixed-lineage leukemia; translocated to, 3): Luciferase reporter assay, qRT-PCR, Western blot (site UUCUGCCAUGAGAGACUAUGUAUU, UUCUGCCAUGCGCGCCUAUCUUUU); PMID 22448917

Weak evidence from HITS-CLIP, PMID 19536157 (3):
Adgra1 Diaph2 Tdrd1

Weak evidence from HITS-CLIP, PMID 21258322 (17):
Adamts4, Bpifc, Bsn, Dph6, Fbxl14, Lhfpl4, Mef2a, Mkrn2os, Nacc2, Padi2, Paxbp1, Sass6, Slc16a10, Ss18l1, Tacr2, Unc5c, Zfp963

Weak evidence from HITS-CLIP, PMID 23142080 (9):
Abi3bp, Arid2, Chek1, Ehf, Evi2b, Mtfr2, Myt1l, Rbm47, Wdr89

Weak evidence from HITS-CLIP, PMID 23597149 (8):
- Acot11 (acyl-CoA thioesterase 11)
- E2f1 (E2F transcription factor 1)
- Fbxl17 (F-box and leucine-rich repeat protein 17)
- Ly96 (lymphocyte antigen 96)
- Oas3 (2'-5' oligoadenylate synthetase 3)
- Stxbp6 (syntaxin binding protein 6 (amisyn))
- Tas1r3 (taste receptor, type 1, member 3)
- Tbc1d13 (TBC1 domain family, member 13)

Weak evidence from HITS-CLIP, PMID 25083871 (146):
- Iws1 (IWS1, SUPT6 interacting protein)
- Mindy2 (MINDY lysine 48 deubiquitinase 2)
- Fzd3 (frizzled class receptor 3)
- Pias1 (protein inhibitor of activated STAT 1)
- Pofut1 (protein O-fucosyltransferase 1)
- Mapk1 (mitogen-activated protein kinase 1)
- Nfkbia (nuclear factor of kappa light polypeptide gene enhancer in B cells inhibitor, alpha)
- Slc22a15 (solute carrier family 22 (organic anion/cation transporter), member 15)
- Prkca (protein kinase C, alpha)
- Sipa1l1 (signal-induced proliferation-associated 1 like 1)
- Synj2bp (synaptojanin 2 binding protein)
- Sort1 (sortilin 1)
- Stard8 (StAR related lipid transfer domain containing 8)
- Il15ra (interleukin 15 receptor, alpha chain)
- Ccpg1 (cell cycle progression 1)
- Ccna2 (cyclin A2)
- Cxcl5 (C-X-C motif chemokine ligand 5)
- Ikzf5 (IKAROS family zinc finger 5)
- Plag1 (pleiomorphic adenoma gene 1)
- Fech (ferrochelatase)
- Erich1 (glutamate rich 1)
- Arl15 (ADP-ribosylation factor-like 15)
- Zbtb39 (zinc finger and BTB domain containing 39)
- Rad51d (RAD51 paralog D)
- Slc35g1 (solute carrier family 35, member G1)
- Stat1 (signal transducer and activator of transcription 1)
- Hecw1 (HECT, C2 and WW domain containing E3 ubiquitin protein ligase 1)
- Tmem161b (transmembrane protein 161B)
- Pgm2l1 (phosphoglucomutase 2-like 1)
- Rbbp5 (retinoblastoma binding protein 5, histone lysine methyltransferase complex subunit)
- Loxl3 (lysyl oxidase-like 3)
- Nrf1 (nuclear respiratory factor 1)
- Tigd5 (tigger transposable element derived 5)
- Spry1 (sprouty RTK signaling antagonist 1)
- Rsad1 (radical S-adenosyl methionine domain containing 1)
- Pik3ca (phosphatidylinositol-4,5-bisphosphate 3-kinase catalytic subunit alpha)
- Il3 (interleukin 3)
- Trp53rkb (transformation related protein 53 regulating kinase B)
- Iars2 (isoleucine-tRNA synthetase 2, mitochondrial)
- Zfp608 (zinc finger protein 608)
- 1110059G10Rik (RIKEN cDNA 1110059G10 gene)
- Uqcc4 (ubiquinol-cytochrome c reductase complex assembly factor 4)
- Ccdc169 (coiled-coil domain containing 169)
- Pcsk5 (proprotein convertase subtilisin/kexin type 5)
- Ccdc138 (coiled-coil domain containing 138)
- Ttc7 (tetratricopeptide repeat domain 7)
- Rassf5 (Ras association (RalGDS/AF-6) domain family member 5)
- Rasal2 (RAS protein activator like 2)
- Pira1 (paired-Ig-like receptor A1)
- Satb2 (special AT-rich sequence binding protein 2)
- Ppm1k (protein phosphatase 1K (PP2C domain containing))
- Arl8a (ADP-ribosylation factor-like 8A)
- Ptprr (protein tyrosine phosphatase receptor type R)
- Oip5 (Opa interacting protein 5)
- Pira2 (paired-Ig-like receptor A2)
- Gprasp3 (G protein-coupled receptor associated sorting protein family member 3)
- Trhr (thyrotropin releasing hormone receptor)
- Csrnp3 (cysteine-serine-rich nuclear protein 3)
- Etfbkmt (electron transfer flavoprotein beta subunit lysine methyltransferase)
- Atp8b1 (ATPase, class I, type 8B, member 1)
- Ca5b (carbonic anhydrase 5B)
- Nceh1 (neutral cholesterol ester hydrolase 1)
- Serpinb10 (serine (or cysteine) peptidase inhibitor, clade B (ovalbumin), member 10)
- Snx27 (sorting nexin family member 27)
- Slc7a11 (solute carrier family 7 (cationic amino acid transporter, y+ system), member 11)
- Uty (ubiquitously transcribed tetratricopeptide repeat containing, Y-linked)
- Tsc22d3 (TSC22 domain family, member 3)
- Zfp874b (zinc finger protein 874b)
- Gfod1 (glucose-fructose oxidoreductase domain containing 1)
- Wbp4 (WW domain binding protein 4)
- Alg6 (ALG6 alpha-1,3-glucosyltransferase)
- Slc16a9 (solute carrier family 16 (monocarboxylic acid transporters), member 9)
- Twist2 (twist basic helix-loop-helix transcription factor 2)
- Rbbp9 (retinoblastoma binding protein 9, serine hydrolase)
- Pitpnb (phosphatidylinositol transfer protein, beta)
- B3gnt2 (UDP-GlcNAc:betaGal beta-1,3-N-acetylglucosaminyltransferase 2)
- Casp8 (caspase 8)
- Tnrc6b (trinucleotide repeat containing 6b)
- Rai1 (retinoic acid induced 1)
- Htt (huntingtin)
- Fbxo45 (F-box protein 45)
- Zfp462 (zinc finger protein 462)
- Cd28 (CD28 antigen)
- Casz1 (castor zinc finger 1)
- Neu4 (sialidase 4)
- Prl5a1 (prolactin family 5, subfamily a, member 1)
- Haus2 (HAUS augmin-like complex, subunit 2)
- Dcdc2a (doublecortin domain containing 2a)
- Nectin4 (nectin cell adhesion molecule 4)
- A630001G21Rik (RIKEN cDNA A630001G21 gene)
- Tmem200a (transmembrane protein 200A)
- Srgap3 (SLIT-ROBO Rho GTPase activating protein 3)
- Tpte (transmembrane phosphatase with tensin homology)
- Ybey (ybeY metallopeptidase)
- Akap7 (A kinase anchor protein 7)
- Gstt3 (glutathione S-transferase, theta 3)
- Lrrc71 (leucine rich repeat containing 71)
- Tspan12 (tetraspanin 12)
- Slc1a7 (solute carrier family 1 (glutamate transporter), member 7)
- Ephb3 (Eph receptor B3)
- Zfp941 (zinc finger protein 941)
- Ogdh (oxoglutarate (alpha-ketoglutarate) dehydrogenase (lipoamide))
- Scn2a (sodium channel, voltage-gated, type II, alpha)
- Mbd4 (methyl-CpG binding domain protein 4)
- Tet3 (tet methylcytosine dioxygenase 3)
- Plxna1 (plexin A1)
- Camsap2 (calmodulin regulated spectrin-associated protein family, member 2)
- AI429214 (expressed sequence AI429214)
- Zfp446 (zinc finger protein 446)
- Arhgef33 (Rho guanine nucleotide exchange factor 33)
- Rbm41 (RNA binding motif protein 41)
- Cdk19 (cyclin dependent kinase 19)
- Slc8a1 (solute carrier family 8 (sodium/calcium exchanger), member 1)
- Txlnb (taxilin beta)
- Chic1 (cysteine-rich hydrophobic domain 1)
- Wfdc12 (WAP four-disulfide core domain 12)
- Glra2 (glycine receptor, alpha 2 subunit)
- Tmem167 (transmembrane protein 167)
- Nln (neurolysin (metallopeptidase M3 family))
- Pdxk (pyridoxal (pyridoxine, vitamin B6) kinase)
- Mtf1 (metal response element binding transcription factor 1)
- Mfsd2b (MFSD2 lysolipid transporter B, sphingolipid)
- Rasa2 (RAS p21 protein activator 2)
- Slc28a3 (solute carrier family 28 (sodium-coupled nucleoside transporter), member 3)
- Gabra2 (gamma-aminobutyric acid type A receptor subunit alpha 2)
- Ints12 (integrator complex subunit 12)
- Tctn3 (tectonic family member 3)
- Gtpbp2 (GTP binding protein 2)
- Atf7 (activating transcription factor 7)
- Bub1 (BUB1, mitotic checkpoint serine/threonine kinase)
- Prkcd (protein kinase C, delta)
- Ptdss1 (phosphatidylserine synthase 1)
- Dennd4a (DENN domain containing 4A)
- Ythdc2 (YTH domain containing 2)
- Ptpro (protein tyrosine phosphatase receptor type O)
- Ado (2-aminoethanethiol dioxygenase)
- Strbp (spermatid perinuclear RNA binding protein)
- Golt1a (golgi transport 1A)
- Nxpe3 (neurexophilin and PC-esterase domain family, member 3)
- Tmem236 (transmembrane protein 236)
- Tbc1d24 (TBC1 domain family, member 24)
- Cysltr1 (cysteinyl leukotriene receptor 1)
- Pcnx4 (pecanex homolog 4)
- Piwil2 (piwi-like RNA-mediated gene silencing 2)
- Lrrc75b (leucine rich repeat containing 75B)
- Gramd1c (GRAM domain containing 1C)
